trans-O-Hydroxybenzylidenepyruvate (cpd03710) in ModelSEED biochemistry

formula C10H7O4, charge -1, mass 191.0; SMILES O=C([O-])C(=O)/C=C/c1ccccc1O; InChIKey HMXOGGUFCBUALL-AATRIKPKSA-M

Synonyms: (3E)-4-(2-Hydroxyphenyl)-2-oxobut-3-enoate; (3E)-4-(2-hydroxyphenyl)-2-oxobut-3-enoate; tHBPA

KEGG C06203; MetaCyc CPDN-385; ChEBI 59353

Formed in:
- Pyruvate + Salicylaldehyde <=> H2O + trans-O-Hydroxybenzylidenepyruvate (rxn03484, EC 4.1.2.45, 4.2.1.-)
Consumed in:
- trans-O-Hydroxybenzylidenepyruvate => 2-Hydroxychromene-2-carboxylate (rxn03485, EC 5.3.99.-, 5.99.1.4)